Regulon: PdxW regulon
Species: Colwellia psychrerythraea 34H
Database: RegPrecise 3
Biological process: Pyridoxine/pyridoxal homeostasis
Effector: Pyridoxal-5-phosphate
Regulator family: GntR/MocR
Regulator locus tag: CPS_3935
Regulog: PdxW - Alteromonadales
Regulator type: Transcription factor
Size: 2 genes in 1 operons
Method: comparative genomics reconstruction; positions are relative to the first gene's start codon

Regulated operons:
- PF00583-pdxO2. Site: TCTGGTCTA-(14)-TCTGGTTGT-(6)-TATACCAAA at -105 (score 12.6). Genes: PF00583 (CPS_3936): GCN5-related N-acetyltransferase domain; pdxO2 (CPS_3937): Pyridoxamine 5'-phosphate oxidase-related, FMN-binding.
